A biosynthetic gene cluster
Organism: Dentipellis sp. KUC8613 (NCBI taxon 1883078)
Biosynthetic class: terpene
Locus: NSJX01000009.1, positions 771945-794771
Annotation: completeness unknown, quality questionable.

Genes, in cluster order
- DENSPDRAFT_836534 (KAA1470686.1; 524 aa, + strand): cytochrome P450. predicted role: biosynthetic, additional; domains p450
- DENSPDRAFT_879898 (KAA1470687.1; 504 aa, - strand): UDP-Glycosyltransferase/glycogen phosphorylase
- DENSPDRAFT_713489 (KAA1470688.1; 127 aa, + strand): hypothetical protein
- DENSPDRAFT_798081 (KAA1470689.1; 551 aa, - strand): cytochrome P450. predicted role: biosynthetic, additional; domains p450
- DENSPDRAFT_836537 (KAA1470690.1; 253 aa, + strand): acetoin reductase family protein. predicted role: biosynthetic, additional; domain order PKS_KR
- DENSPDRAFT_713576 (KAA1470691.1; 89 aa, + strand): hypothetical protein
- DENSPDRAFT_713581 (KAA1470692.1; 305 aa, + strand): hypothetical protein. predicted role: biosynthetic, additional; domains ubiA
- DENSPDRAFT_858524 (KAA1470693.1; 320 aa, + strand): terpenoid synthase. predicted role: biosynthetic, additional
- DENSPDRAFT_713667 (KAA1470694.1; 161 aa, - strand): hypothetical protein
- DENSPDRAFT_713652 (KAA1470695.1; 105 aa, - strand): hypothetical protein

References: PMID 30905831

This cluster makes (-)-Cyatha-3,12-diene (MIBiG BGC0002218).

Compounds
- (-)-Cyatha-3,12-diene: SMILES CC1=CC[C@@]2(CC[C@]3(CCC(=C3[C@H]2CC1)C(C)C)C)C; database ids npatlas:NPA002662, pubchem:15519950